Oliveira2022 - GSM Model of the Xylella fastidiosa’s_iMS508 (BioModels MODEL2205020002): Peptidoglycan biosynthesis
Organism: Xylella fastidiosa
20 reactions and 10 genes.

1. di-trans,poly-cis-Undecaprenyldiphosphate+H2O=>di-trans,poly-cis-Undecaprenylphosphate+Orthophosphate, EC 3.6.1.27
   di-trans,poly-cis-Undecaprenyl diphosphate + H2O → di-trans,poly-cis-Undecaprenyl phosphate + Orthophosphate  (cytoplasmic)
   Genes: uppP [B9J09_RS05980]

2. UDP-N-acetylmuramoyl-L-alanyl-D-glutamyl-6-carboxy-L-lysyl-D-alanyl-D-alanine+di-trans,poly-cis-Undecaprenylphosphate<=>UMP+Undecaprenyl-diphospho-N-acetylmuramoyl-L-alanyl-D-glutamyl-meso-2,6-diaminopimeloyl-D-alanyl-D-alanine, EC 2.7.8.13
   di-trans,poly-cis-Undecaprenyl phosphate + UDP-N-acetylmuramoyl-L-alanyl-D-glutamyl-6-carboxy-L-lysyl-D-alanyl-D-alanine ⇌ Undecaprenyl-diphospho-N-acetylmuramoyl-L-alanyl-D-glutamyl-meso-2,6-diaminopimeloyl-D-alanyl-D-alanine + UMP  (cytoplasmic)
   Genes: B9J09_RS10495

3. UDPMurNAc(oyl-L-Ala-D-gamma-Glu-L-Lys-D-Ala-D-Ala)+di-trans,poly-cis-Undecaprenylphosphate<=>UMP+MurAc(oyl-L-Ala-D-gamma-Glu-L-Lys-D-Ala-D-Ala)-diphospho-undecaprenol, EC 2.7.8.13
   di-trans,poly-cis-Undecaprenyl phosphate + UDPMurNAc(oyl-L-Ala-D-gamma-Glu-L-Lys-D-Ala-D-Ala) ⇌ MurAc(oyl-L-Ala-D-gamma-Glu-L-Lys-D-Ala-D-Ala)-diphospho-undecaprenol + UMP  (cytoplasmic)
   Genes: B9J09_RS10495

4. MurAc(oyl-L-Ala-D-gamma-Glu-L-Lys-D-Ala-D-Ala)-diphospho-undecaprenol+UDP-N-acetyl-alpha-D-glucosamine<=>Undecaprenyl-diphospho-N-acetylmuramoyl-(N-acetylglucosamine)-L-alanyl-gamma-D-glutamyl-L-lysyl-D-alanyl-D-alanine+UDP, EC 2.4.1.227
   UDP-N-acetyl-alpha-D-glucosamine + MurAc(oyl-L-Ala-D-gamma-Glu-L-Lys-D-Ala-D-Ala)-diphospho-undecaprenol ⇌ UDP + Undecaprenyl-diphospho-N-acetylmuramoyl-(N-acetylglucosamine)-L-alanyl-gamma-D-glutamyl-L-lysyl-D-alanyl-D-alanine  (cytoplasmic)
   Genes: B9J09_RS10485

5. Undecaprenyl-diphospho-N-acetylmuramoyl-L-alanyl-D-glutamyl-meso-2,6-diaminopimeloyl-D-alanyl-D-alanine+UDP-N-acetyl-alpha-D-glucosamine<=>Undecaprenyl-diphospho-N-acetylmuramoyl-(N-acetylglucosamine)-L-alanyl-D-glutamyl-meso-2,6-diaminopimeloyl-D-alanyl-D-alanine+UDP, EC 2.4.1.227
   UDP-N-acetyl-alpha-D-glucosamine + Undecaprenyl-diphospho-N-acetylmuramoyl-L-alanyl-D-glutamyl-meso-2,6-diaminopimeloyl-D-alanyl-D-alanine ⇌ UDP + Undecaprenyl-diphospho-N-acetylmuramoyl-(N-acetylglucosamine)-L-alanyl-D-glutamyl-meso-2,6-diaminopimeloyl-D-alanyl-D-alanine  (cytoplasmic)
   Genes: B9J09_RS10485

6. di-trans,poly-cis-Undecaprenyldiphosphate+H2O=>di-trans,poly-cis-Undecaprenylphosphate+Orthophosphate, EC 3.6.1.27
   di-trans,poly-cis-Undecaprenyl diphosphate + H2O → Orthophosphate + di-trans,poly-cis-Undecaprenyl phosphate  (periplasmic)
   Genes: uppP [B9J09_RS05980]

7. UDPMurNAc(oyl-L-Ala-D-gamma-Glu-L-Lys-D-Ala-D-Ala)+di-trans,poly-cis-Undecaprenylphosphate<=>UMP+MurAc(oyl-L-Ala-D-gamma-Glu-L-Lys-D-Ala-D-Ala)-diphospho-undecaprenol, EC 2.7.8.13
   UDPMurNAc(oyl-L-Ala-D-gamma-Glu-L-Lys-D-Ala-D-Ala) + di-trans,poly-cis-Undecaprenyl phosphate ⇌ MurAc(oyl-L-Ala-D-gamma-Glu-L-Lys-D-Ala-D-Ala)-diphospho-undecaprenol + UMP  (periplasmic)
   Genes: B9J09_RS10495

8. UDP-N-acetylmuramoyl-L-alanyl-D-glutamyl-6-carboxy-L-lysyl-D-alanyl-D-alanine+di-trans,poly-cis-Undecaprenylphosphate<=>UMP+Undecaprenyl-diphospho-N-acetylmuramoyl-L-alanyl-D-glutamyl-meso-2,6-diaminopimeloyl-D-alanyl-D-alanine, EC 2.7.8.13
   UDP-N-acetylmuramoyl-L-alanyl-D-glutamyl-6-carboxy-L-lysyl-D-alanyl-D-alanine + di-trans,poly-cis-Undecaprenyl phosphate ⇌ Undecaprenyl-diphospho-N-acetylmuramoyl-L-alanyl-D-glutamyl-meso-2,6-diaminopimeloyl-D-alanyl-D-alanine + UMP  (periplasmic)
   Genes: B9J09_RS10495

9. Undecaprenyl-diphospho-N-acetylmuramoyl-L-alanyl-D-glutamyl-meso-2,6-diaminopimeloyl-D-alanyl-D-alanine+UDP-N-acetyl-alpha-D-glucosamine<=>Undecaprenyl-diphospho-N-acetylmuramoyl-(N-acetylglucosamine)-L-alanyl-D-glutamyl-meso-2,6-diaminopimeloyl-D-alanyl-D-alanine+UDP, EC 2.4.1.227
   UDP-N-acetyl-alpha-D-glucosamine + Undecaprenyl-diphospho-N-acetylmuramoyl-L-alanyl-D-glutamyl-meso-2,6-diaminopimeloyl-D-alanyl-D-alanine ⇌ Undecaprenyl-diphospho-N-acetylmuramoyl-(N-acetylglucosamine)-L-alanyl-D-glutamyl-meso-2,6-diaminopimeloyl-D-alanyl-D-alanine + UDP  (periplasmic)
   Genes: B9J09_RS10485

10. MurAc(oyl-L-Ala-D-gamma-Glu-L-Lys-D-Ala-D-Ala)-diphospho-undecaprenol+UDP-N-acetyl-alpha-D-glucosamine<=>Undecaprenyl-diphospho-N-acetylmuramoyl-(N-acetylglucosamine)-L-alanyl-gamma-D-glutamyl-L-lysyl-D-alanyl-D-alanine+UDP, EC 2.4.1.227
   MurAc(oyl-L-Ala-D-gamma-Glu-L-Lys-D-Ala-D-Ala)-diphospho-undecaprenol + UDP-N-acetyl-alpha-D-glucosamine ⇌ Undecaprenyl-diphospho-N-acetylmuramoyl-(N-acetylglucosamine)-L-alanyl-gamma-D-glutamyl-L-lysyl-D-alanyl-D-alanine + UDP  (periplasmic)
   Genes: B9J09_RS10485

11. Phosphoenolpyruvate+UDP-N-acetyl-alpha-D-glucosamine=>UDP-N-acetyl-3-(1-carboxyvinyl)-D-glucosamine+Orthophosphate, EC 2.5.1.7
   Phosphoenolpyruvate + UDP-N-acetyl-alpha-D-glucosamine → Orthophosphate + UDP-N-acetyl-3-(1-carboxyvinyl)-D-glucosamine  (cytoplasmic)
   Genes: murA [B9J09_RS07720]

12. UDP-N-acetyl-3-(1-carboxyvinyl)-D-glucosamine+NADPH+H+=>UDP-N-acetylmuramate+NADP+, EC 1.3.1.98
   NADPH + UDP-N-acetyl-3-(1-carboxyvinyl)-D-glucosamine + H+ → NADP+ + UDP-N-acetylmuramate  (cytoplasmic)
   Genes: B9J09_RS10980

13. ATP+UDP-N-acetylmuramate+L-Alanine=>ADP+Orthophosphate+UDP-N-acetylmuramoyl-L-alanine, EC 6.3.2.8
   L-Alanine + ATP + UDP-N-acetylmuramate → ADP + Orthophosphate + UDP-N-acetylmuramoyl-L-alanine  (cytoplasmic)
   Genes: B9J09_RS10480

14. ATP+UDP-N-acetylmuramoyl-L-alanine+D-Glutamate=>ADP+Orthophosphate+UDP-N-acetylmuramoyl-L-alanyl-D-glutamate, EC 6.3.2.9
   D-Glutamate + ATP + UDP-N-acetylmuramoyl-L-alanine → UDP-N-acetylmuramoyl-L-alanyl-D-glutamate + ADP + Orthophosphate  (cytoplasmic)
   Genes: B9J09_RS09105

15. ATP+UDP-N-acetylmuramoyl-L-alanyl-D-glutamate+meso-2,6-Diaminoheptanedioate=>ADP+Orthophosphate+UDP-N-acetylmuramoyl-L-alanyl-gamma-D-glutamyl-meso-2,6-diaminopimelate, EC 6.3.2.13
   UDP-N-acetylmuramoyl-L-alanyl-D-glutamate + ATP + meso-2,6-Diaminoheptanedioate → UDP-N-acetylmuramoyl-L-alanyl-gamma-D-glutamyl-meso-2,6-diaminopimelate + ADP + Orthophosphate  (cytoplasmic)
   Genes: B9J09_RS10505

16. ATP+UDP-N-acetylmuramoyl-L-alanyl-gamma-D-glutamyl-meso-2,6-diaminopimelate+D-Alanyl-D-alanine=>ADP+Orthophosphate+UDP-N-acetylmuramoyl-L-alanyl-D-glutamyl-6-carboxy-L-lysyl-D-alanyl-D-alanine, EC 6.3.2.10
   UDP-N-acetylmuramoyl-L-alanyl-gamma-D-glutamyl-meso-2,6-diaminopimelate + ATP + D-Alanyl-D-alanine → ADP + UDP-N-acetylmuramoyl-L-alanyl-D-glutamyl-6-carboxy-L-lysyl-D-alanyl-D-alanine + Orthophosphate  (cytoplasmic)
   Genes: B9J09_RS10500

17. UDP-N-acetyl-3-(1-carboxyvinyl)-D-glucosamine+NADH+H+=>UDP-N-acetylmuramate+NAD+, EC 1.3.1.98
   NADH + UDP-N-acetyl-3-(1-carboxyvinyl)-D-glucosamine + H+ → NAD+ + UDP-N-acetylmuramate  (cytoplasmic)
   Genes: B9J09_RS10980

18. ATP+UDP-N-acetylmuramoyl-L-alanyl-D-glutamate+meso-2,6-Diaminoheptanedioate=>ADP+Orthophosphate+UDP-N-acetylmuramoyl-L-alanyl-gamma-D-glutamyl-meso-2,6-diaminopimelate, EC 6.3.2.13
   ATP + UDP-N-acetylmuramoyl-L-alanyl-D-glutamate + meso-2,6-Diaminoheptanedioate → UDP-N-acetylmuramoyl-L-alanyl-gamma-D-glutamyl-meso-2,6-diaminopimelate + Orthophosphate + ADP  (periplasmic)
   Genes: B9J09_RS10505

19. ATP+2D-Alanine=>ADP+Orthophosphate+D-Alanyl-D-alanine, EC 6.3.2.4
   2 D-Alanine + ATP → ADP + Orthophosphate + D-Alanyl-D-alanine  (cytoplasmic)
   Genes: B9J09_RS10475

20. ATP+UDP-N-acetylmuramoyl-L-alanyl-gamma-D-glutamyl-L-lysine+D-Alanyl-D-alanine=>ADP+Orthophosphate+UDPMurNAc(oyl-L-Ala-D-gamma-Glu-L-Lys-D-Ala-D-Ala), EC 6.3.2.10
   ATP + UDP-N-acetylmuramoyl-L-alanyl-gamma-D-glutamyl-L-lysine + D-Alanyl-D-alanine → UDPMurNAc(oyl-L-Ala-D-gamma-Glu-L-Lys-D-Ala-D-Ala) + ADP + Orthophosphate  (cytoplasmic)
   Genes: B9J09_RS10500